GATA1 (GATA binding protein 1 (globin transcription factor 1))
Signalling relations curated in SPIKE. Organism: Homo sapiens.

- Upstream: MAPK1 activates (+) GATA1 by phosphorylation [Yu 2005, PMID 15967790]
- Upstream: MAPK3 activates (+) GATA1 by phosphorylation [Yu 2005, PMID 15967790]
- Upstream: GATA1 activates (+) GATA1 by transcription regulation [Rosmarin 2005, PMID 15676205]
- Upstream: SPI1 inhibits (-) GATA1 by physical interaction [Rosmarin 2005, PMID 15676205]
- Downstream: GATA1 activates (+) MIR144 by transcription regulation [Dore 2008, PMID 18303114]
- Downstream: GATA1 activates (+) MIR451A by transcription regulation [Dore 2008, PMID 18303114]
- Downstream: GATA1 activates (+) GATA1 by transcription regulation [Rosmarin 2005, PMID 15676205]
- Downstream: GATA1 inhibits (-) MIR223 by indirect [Fukao 2007, PMID 17482553]
- Downstream: GATA1 inhibits (-) SPI1 by physical interaction [Nerlov 2000, PMID 10753833] [Rosmarin 2005, PMID 15676205]
- Interacts with: LMO2 (IP) [PMID 16189514]; UBC (IP) [PMID 16858405]; ZBTB16 (IP) [PMID 12242665, 16189514]; HEY1 [PMID 15314183]; ZFPM2 (IP) [PMID 16713569]; SPI1 [PMID 10364157]; FLI1 (IP) [PMID 16189514]